13(S)-HPOT <=> 12-Oxo-9(Z)-dodecenoic acid + 3-Hexenal
KEGG reaction R07870

## Equation
13(S)-HPOT <=> 12-Oxo-9(Z)-dodecenoic acid + 3-Hexenal

## Compounds
13(S)-HPOT (C04785, C18H30O4)
3-Hexenal (C16310, C6H10O)
12-Oxo-9(Z)-dodecenoic acid (C16311, C12H20O3)

## Substrate-product pairs
13(S)-HPOT / 12-Oxo-9(Z)-dodecenoic acid (RC01950)
13(S)-HPOT / 3-Hexenal (RC02104)

## Pathways
alpha-Linolenic acid metabolism (map00592)
Biosynthesis of secondary metabolites (map01110)

## Orthologs
hydroperoxide lyase (HPL, CYP74B24, K10528)
